Possible Homo sapiens genes, matched automatically to the figure's text: PCSK9, APOB, APOE, LDLR, SCAP

Caption: PCSK9 and apoB-containing lipoproteins metabolism. PCSK9 regulates surface LDLR levels via targeting of both proteins to lysosomal degradation (1). The main consequence of the decreased PCSK9 interaction with the LDLR is the increase in the intracellular cholesterol pool which promotes: (2) a reduction of the activity of the SRE-dependent pathway and of intracellular cholesterol synthesis, (3) a reduction in the expression of non-SRE genes involved in lipogenesis, (4) a reduction of apoB lipidation, and (5) a reduction of apoB/apoE particle uptake and degradation.
Paper: Biology of proprotein convertase subtilisin kexin 9: beyond low-density lipoprotein cholesterol lowering. Giuseppe Danilo Norata, et al. Cardiovasc Res. 2016 Oct;112(1):429-442. PMC5031950, F2
Pathway figure: PCSK9 and apoB-containing lipoproteins metabolism
